Peptidoglycan biosynthesis in Streptococcus equi subsp. equi (strain 4047)

Class: Cell wall biogenesis

Member: D-alanine--D-alanine ligase, gene ddl (SEQ_0662), UniProt C0M8S4, EC 6.3.2.4
  2 D-alanine + ATP = D-alanyl-D-alanine + ADP + phosphate + H(+) [RHEA:11224]
  Cofactors: Mg(2+), Mn(2+)
  Location: Cytoplasm
  Evidence for the pathway: by sequence model
Member: Phospho-N-acetylmuramoyl-pentapeptide-transferase, gene mraY (SEQ_1802), UniProt C0M7A5, EC 2.7.8.13
  UDP-N-acetyl-alpha-D-muramoyl-L-alanyl-gamma-D-glutamyl-L-lysyl-D-alanyl-D-alanine + di-trans,octa-cis-undecaprenyl phosphate = Mur2Ac(oyl-L-Ala-gamma-D-Glu-L-Lys-D-Ala-D-Ala)-di-trans,octa-cis-undecaprenyl diphosphate + UMP [RHEA:21920]
  Cofactors: Mg(2+)
  Location: Cell membrane; Multi-pass membrane protein
  Function: Catalyzes the initial step of the lipid cycle reactions in the biosynthesis of the cell wall peptidoglycan: transfers peptidoglycan precursor phospho-MurNAc-pentapeptide from UDP-MurNAc-pentapeptide onto the lipid carrier undecaprenyl phosphate, yielding undecaprenyl-pyrophosphoryl-MurNAc-pentapeptide, known as lipid I.
  Evidence for the pathway: by sequence model
Member: UDP-N-acetylenolpyruvoylglucosamine reductase, gene murB (SEQ_1128), UniProt C0MA63, EC 1.3.1.98
  UDP-N-acetyl-alpha-D-muramate + NADP(+) = UDP-N-acetyl-3-O-(1-carboxyvinyl)-alpha-D-glucosamine + NADPH + H(+) [RHEA:12248]
  Cofactors: FAD
  Location: Cytoplasm
  Evidence for the pathway: by sequence model
Member: UDP-N-acetylmuramate--L-alanine ligase, gene murC (SEQ_1882), UniProt C0M809, EC 6.3.2.8
  UDP-N-acetyl-alpha-D-muramate + L-alanine + ATP = UDP-N-acetyl-alpha-D-muramoyl-L-alanine + ADP + phosphate + H(+) [RHEA:23372]
  Location: Cytoplasm
  Evidence for the pathway: by sequence model
Member: UDP-N-acetylglucosamine--N-acetylmuramyl-(pentapeptide) pyrophosphoryl-undecaprenol N-acetylglucosamine transferase, gene murG (SEQ_0618), UniProt C0M6J2, EC 2.4.1.227
  Mur2Ac(oyl-L-Ala-gamma-D-Glu-L-Lys-D-Ala-D-Ala)-di-trans,octa-cis-undecaprenyl diphosphate + UDP-N-acetyl-alpha-D-glucosamine = beta-D-GlcNAc-(1->4)-Mur2Ac(oyl-L-Ala-gamma-D-Glu-L-Lys-D-Ala-D-Ala)-di-trans,octa-cis-undecaprenyl diphosphate + UDP + H(+) [RHEA:23192]
  Location: Cell membrane; Peripheral membrane protein; Cytoplasmic side
  Evidence for the pathway: by sequence model
Member: Glutamate racemase, gene murI (SEQ_1868), UniProt C0M7R0, EC 5.1.1.3
  L-glutamate = D-glutamate [RHEA:12813]
  Evidence for the pathway: by sequence model
